Relations of Homo sapiens MRPL21 in Comparative Toxicogenomics Database, through Pathway Commons
Gene-to-gene relations here were derived automatically, often by joining two papers through a shared chemical. They need not mean that one gene acts on the other.

MRPL21 has its state changed by AQP7 [PMID 11972053, 32406909]; AQP9 [PMID 11972053, 19341753, 32406909]; AS3MT [PMID 28537708, 32406909]; CTSL [PMID 23968587, 32406909]; GSTO1 [PMID 16930657, 32406909]; PNP [PMID 12928150, 19248796, 32406909]; SLCO1B1 [PMID 16479312, 32406909].
MRPL21 is affected by CGP 52608 [PMID 28238834]; aflatoxin B1 [PMID 27153756]; arsenite(3-) [PMID 32406909]; benzo[a]pyrene [PMID 27901495, 33278487]; copper(II) sulfate [PMID 20599845]; crocidolite asbestos [PMID 29523930]; cyclosporin A [PMID 25562108]; ivermectin [PMID 32959892]; lipopolysaccharide [PMID 31059760]; paracetamol [PMID 31059760]; ribonucleotide; valproic acid [PMID 25979313].
MRPL21 is in a complex with G3BP1; RORA.